Curated chemical-gene interactions, Comparative Toxicogenomics Database
Organism: Homo sapiens

Effects on cell and tissue processes:
- calphostin C inhibits the reaction [the compound results in decreased cell-cell signaling], in Human Umbilical Vein Endothelial Cells, Cell Line (PMID 11488454)
- Genistein inhibits the reaction [the compound results in decreased cell-cell signaling], in Human Umbilical Vein Endothelial Cells, Cell Line (PMID 11488454)
- the compound results in decreased cell-cell signaling, in Human Umbilical Vein Endothelial Cells, Cell Line (PMID 11488454)
- the compound results in increased positive regulation of apoptotic process, in Colon, Cell Line, Tumor (PMID 19048608)
- the compound results in decreased positive regulation of cell population proliferation, in Colon, Cell Line, Tumor (PMID 19048608)

Compound: ginsenoside Rb3 (MeSH C044463)
